Caption: A) The MVA pathway is utilized by humans and other eukaryotes, archaebacteria, and certain eubacteria to produce IPP and DMAPP, the building blocks of isoprenoids. The pathway is initiated by the enzymatic condensation of 3 molecules of acetyl-CoA (1) to form 3-hydroxy-3-methylglutaryl CoA (HMG-CoA) (3), which is then reduced to MVA by HMG-CoA reductase (4) Subsequent phosphorylation and decarboxylation yield IPP (7) which is converted to DMAPP (8) by an isomerase . B) The MEP pathway is used by higher plants, the plastids of algae, apicomplexan protozoa, and many eubacteria, including numerous human pathogens. Pyruvate (9) is condensed with glyceraldehyde 3-phosphate (10) to yield 1-deoxy-D-xylulose 5-phosphate (DXP; (11)) , a branch point intermediate with a role in E. coli vitamin B1 and B6 biosynthesis as well as isoprene biosynthesis. In the first committed step of the E. coli MEP pathway, 1-Deoxy-D-xylulose 5-phosphate reductoisomerase (also called MEP synthase, Dxr or IspC) catalyzes the reduction and rearrangement of 11 to yield MEP (12) . CDP-ME synthase then converts MEP into 4-(cytidine 5′-diphospho)-2-C-methyl-D-erythritol (CDP-ME; (13)). CDP-ME kinase phosphorylates CDP-ME, which is subsequently cyclized (coupled with the loss of CMP) by cMEPP synthase to yield 2-C-methyl-D-erythritol 2,4-cyclodiphosphate (15) . A reductive ring opening of 15 produces 1-hydroxy-2-methyl-2-butenyl diphosphate (HMBPP; (16)) , which is then reduced to both IPP and DMAPP in a ∼5:1 ratio . C) The reaction catalyzed by MEP synthase. The intermediate 2-C-methyl-D-erythrose 4-phosphate (18), produced by isomerization via cleavage of the bond between C3 and C4 and formation of a new bond between C2 and C4 , is subsequently reduced to yield MEP (12).
Paper: Kinetic Characterization and Allosteric Inhibition of the Yersinia pestis 1-Deoxy-D-Xylulose 5-Phosphate Reductoisomerase (MEP Synthase). Amanda Haymond, et al. PLoS One. 2014;9(8):e106243. PMC4149570, Figure 1
Pathway figure: Kinetic Characterization and Allosteric Inhibition of the Yersinia pestis 1-Deoxy-D-Xylulose 5-Phosphate Reductoisomerase (MEP Synthase)
